FAA3 (SGD:S000001271)
GO-CAM causal activity model. Organism: Saccharomyces cerevisiae S288C.

Annotated activities:
- FAA3 has long-chain fatty acid-CoA ligase activity [PMID 8206942]
- FAA3 acts in long-chain fatty acid metabolic process [PMID 7962057]
- FAA3 has very long-chain fatty acid-CoA ligase activity [PMID 8206942]